One subsystem of Published model iCB925, a genome-scale metabolic model of an organism that the file does not name: 1 reaction and 1 gene.
The model file names no subsystems; reactions are grouped by the subsystem or pathway that their identifiers have in BiGG, VMH, KEGG or MetaCyc, so a group may be only a fragment of its pathway.

- betald + h2o + nadp -> glyb + 2 h + nadph in the cytoplasm. Betaine-aldehyde dehydrogenase (EC 1.2.1.8), encoded by Cbei_4936.

Subsystem: Alternate Carbon and Nitrogen source, Amines and Polyamines Metabolism